RHEA:38751: N-(5Z,8Z,11Z,14Z-eicosatetraenoyl)-ethanolamine + 1,2-di-(9Z-octadecenoyl)-sn-glycero-3-phosphocholine = 2-[(5Z,8Z,11Z,14Z)-eicosatetraenoylamino]ethyl (9Z)-octadecenoate + (9Z-octadecenoyl)-sn-glycero-3-phosphocholine

Left side:
- N-(5Z,8Z,11Z,14Z-eicosatetraenoyl)-ethanolamine [anandamide]: CHEBI:2700; formula C22H37NO2, charge 0; SMILES CCCCC/C=C\C/C=C\C/C=C\C/C=C\CCCC(=O)NCCO
- 1,2-di-(9Z-octadecenoyl)-sn-glycero-3-phosphocholine [1,2-dioleoyl-sn-glycero-3-phosphocholine]: CHEBI:74669; formula C44H84NO8P, charge 0; SMILES CCCCCCCC/C=C\CCCCCCCC(=O)OC[C@H](COP(=O)([O-])OCC[N+](C)(C)C)OC(=O)CCCCCCC/C=C\CCCCCCCC
Right side:
- 2-[(5Z,8Z,11Z,14Z)-eicosatetraenoylamino]ethyl (9Z)-octadecenoate [O-oleoylanandamide]: CHEBI:76070; formula C40H69NO3, charge 0; SMILES CCCCC/C=C\C/C=C\C/C=C\C/C=C\CCCC(=O)NCCOC(=O)CCCCCCC/C=C\CCCCCCCC
- (9Z-octadecenoyl)-sn-glycero-3-phosphocholine [oleoyl-sn-glycero-3-phosphocholine]: CHEBI:76083; formula C26H52NO7P, charge 0; SMILES *OC[C@H](COP(=O)([O-])OCC[N+](C)(C)C)O*
Reaction SMILES (left to right): CCCCC/C=C\C/C=C\C/C=C\C/C=C\CCCC(=O)NCCO.CCCCCCCC/C=C\CCCCCCCC(=O)OC[C@H](COP(=O)([O-])OCC[N+](C)(C)C)OC(=O)CCCCCCC/C=C\CCCCCCCC>>CCCCC/C=C\C/C=C\C/C=C\C/C=C\CCCC(=O)NCCOC(=O)CCCCCCC/C=C\CCCCCCCC.*OC[C@]([H])(COP(=O)([O-])OCC[N+](C)(C)C)O*
Status: approved, chemically balanced.
Specific form of: an N-acylethanolamine + a 1,2-diacyl-sn-glycero-3-phosphocholine = 2-(acylamino)ethyl fatty acid + a monoacyl-sn-glycero-3-phosphocholine (RHEA:44496)

Enzymes curated in Swiss-Prot (5 proteins, 5 organisms):
- Mus musculus (Mouse): Pla2g15, Lysosomal phospholipase A and acyltransferase (Q8VEB4; physiological direction left-to-right; experimental; PMID:17626977)
- Bos taurus (Bovine): PLA2G15, Lysosomal phospholipase A and acyltransferase (Q8WMP9; physiological direction left-to-right; by similarity)
- Canis lupus familiaris (Dog) (Canis familiaris): PLA2G15, Lysosomal phospholipase A and acyltransferase (Q6XPZ3; physiological direction left-to-right; by similarity)
- Homo sapiens (Human): PLA2G15, Lysosomal phospholipase A and acyltransferase (Q8NCC3; physiological direction left-to-right; by similarity)
- Rattus norvegicus (Rat): Pla2g15, Lysosomal phospholipase A and acyltransferase (Q675A5; physiological direction left-to-right; by similarity)

Literature: PMID:17626977
